Automatic matches of the figure's words to Homo sapiens gene names (unchecked): IRAK1, MAVS, IRF7, TBK1, IRF3

Caption: RIG-I/MDA5 signaling pathway RIG-I and MDA5 are first activated by recognition of PAMP dsRNA, which causes them to interact with MAVS. Following the activation of MAVS by RIG-I/MDA5, a molecular cascade involves the interaction of IKKε and TBK1, which is followed by phosphorylation of the transcription factors IRF3 and IRF7, ensure to translocate the phosphorylated p-IRF3 and p-IRF7 into the nucleus, where they dimerize and bind to transcription factor binding sites of the IFNα and IFNβ genes to activate their transcriptions. Expression and exportation of these genes into the cellular milieu trigger the IFN1 signaling cascade in an autocrine or paracrine fashion to induce expression of hundreds of interferon stimulated genes (ISGs) and inflammatory genes to confer antiviral resistance. RIG-I and MDA5 also activate the NF-κB pathway. RIG-I appears to act upstream of the canonical pathway, which results in the translocation of the two functional NF-κB units (p50 and p65) into the nucleus, while MDA5 appears to affect NF-κB expression independently from this pathway. Figure created using BioRender software.
Paper: Comparative Structure and Function Analysis of the RIG-I-Like Receptors: RIG-I and MDA5. Morgan Brisse, et al. Front Immunol. 2019;10:1586. PMC6652118, Figure 1
Pathway figure: RIG-I/MDA5 signaling pathway RIG-I and MDA5 are first activated by recognition of PAMP dsRNA, which causes them to interact with MAVS
